MNXR160351: Delta 5 desaturase (18:0/20:4(5z,8Z,11Z,14Z))(PC sn-2)

Reaction: Phosphatidylcholine(18:0/20:3(8Z,11Z,14Z)) (MNXM1093757) + 2 Ferrocytochrome b5 (MNXM726614) + O2 (MNXM735438) = Phosphatidylcholine(18:0/20:4(5Z,8Z,11Z,14Z)) (MNXM1093758) + 2 Ferricytochrome b5 (MNXM726596) + 2 H2O (WATER)
Not balanced or not checked.
Compounds:
- Phosphatidylcholine(18:0/20:3(8Z,11Z,14Z)) (MNXM1093757; biggM:pc180203n6)
- Ferrocytochrome b5 (MNXM726614; biggM:focytb5)
- O2 (MNXM735438; chebi:15379), O2, charge 0, SMILES O=O
- Phosphatidylcholine(18:0/20:4(5Z,8Z,11Z,14Z)) (MNXM1093758; biggM:pc180204n6)
- Ferricytochrome b5 (MNXM726596; biggM:ficytb5)
- H2O (WATER; mnx:WATER), H2O, charge 0, SMILES [H]O[H]

The same reaction in each source database:
- BiGG PCD5DS_STC_ARA_sn2_c (Delta 5 desaturase (18:0/20:4(5z,8Z,11Z,14Z))(PC sn-2)): 2 H2O H2O + 2 Ferricytochrome b5 + Phosphatidylcholine(18:0/20:4(5Z,8Z,11Z,14Z)) = 2 H+ + O2 O2 + 2 Ferrocytochrome b5 + Phosphatidylcholine(18:0/20:3(8Z,11Z,14Z))
